Type: synthetic organic

Targets:
- adenylyl cyclase 5 [ADCY5] (inhibitor, inhibition; pIC50 5.2; human; PMID 11602596, 24006339)
- adenylyl cyclase 6 [ADCY6] (inhibitor, inhibition; pIC50 4.8; human; PMID 24006339)

Ligand: NKY80